MNXR164770: ultra-long-chain ceramide synthase

Reaction: (4R)-hydroxysphinganine (MNXM1104918) + 30-hydroxytriacontanoyl-CoA (MNXM819347) = H(+) (MNXM1) + CoA (MNXM727276) + N-(30-hydroxytriacontanoyl)-phytosphingosine (MNXM819350)
Mass and charge balanced.
Compounds:
- (4R)-hydroxysphinganine (MNXM1104918; chebi:64124), C18H40NO3, charge 1, SMILES CCCCCCCCCCCCCC[C@@H](O)[C@@H](O)[C@@H]([NH3+])CO
- 30-hydroxytriacontanoyl-CoA (MNXM819347; metacycM:CPD-22025), C51H90N7O18P3S, charge -4, SMILES CC(C)(COP(=O)([O-])OP(=O)([O-])OC[C@H]1O[C@@H](N2C=NC3=C2N=CN=C3N)[C@H](O)[C@@H]1OP(=O)([O-])[O-])[C@@H](O)C(=O)NCCC(=O)NCCSC(=O)CCCCCCCCCCCCCCCCCCCCCCCCCCCCCO
- H(+) (MNXM1; mnx:PROTON), H, charge 1, SMILES [H+]
- CoA (MNXM727276; chebi:57287), C21H32N7O16P3S, charge -4, SMILES CC(C)(COP(=O)([O-])OP(=O)([O-])OC[C@H]1O[C@@H](N2C=NC3=C2N=CN=C3N)[C@H](O)[C@@H]1OP(=O)([O-])[O-])[C@@H](O)C(=O)NCCC(=O)NCCS
- N-(30-hydroxytriacontanoyl)-phytosphingosine (MNXM819350; metacycM:CPD-22029), C48H97NO5, charge 0, SMILES CCCCCCCCCCCCCC[C@@H](O)[C@@H](O)[C@H](CO)NC(=O)CCCCCCCCCCCCCCCCCCCCCCCCCCCCCO
EC numbers: 2.3.1.298 (ultra-long-chain ceramide synthase)

The same reaction in each source database:
- MetaCyc RXN-20360: 30-hydroxytriacontanoyl-CoA + phytosphingosine => N-(30-hydroxytriacontanoyl)-phytosphingosine + coenzyme A + H+
